Category: Dystroglycanopathy
Organism: Homo sapiens
Source: UniProt keyword, keyword

Members (18):
B3GALNT2, B4GAT1, CRPPA, DAG1, DPM1, DPM2, DPM3, FKRP, FKTN, GIPC1, GMPPB, LARGE1, POMGNT1, POMGNT2, POMK, POMT1, POMT2, RXYLT1